MFS transporter, PCFT/HCP family, solute carrier family 46 (thymic stromal cotransporter), member 2
KEGG ortholog K14614
Symbol: SLC46A2

## Functional classification
KEGG Orthology (KO) > Brite Hierarchies > Protein families: signaling and cellular processes > Transporters
Transporters > Solute carrier family (SLC) > SLC46: Folate transporter
Transporters > Major facilitator superfamily (MFS) > Organic acid transporters > Proton coupled folate transporter/heme carrier protein (PCFT/HCP) family

## Genes in model organisms
Homo sapiens (human): SLC46A2
Mus musculus (house mouse): Slc46a2
Rattus norvegicus (rat): Slc46a2
Danio rerio (zebrafish): slc46a2, si:ch211-262i1.4

## Cross-references
TC: 2.A.1.50.2

## References
Kim MG et al. A putative 12 transmembrane domain cotransporter expressed in thymic cortical epithelial cells. J Immunol 164:3185-92 (2000) doi:10.4049/jimmunol.164.6.3185
